Molecular cascades of fear memory stabilization in the amygdala
Plastic Synaptic Networks of the Amygdala for the Acquisition, Expression, and Extinction of Conditioned Fear. Hans-Christian Pape, et al. Physiol Rev. ;90(2):419-463. PMC2856122, Fig. 5

Molecular cascades of fear memory stabilization in the amygdala. A postsynaptic increase in intracellular Ca2+ concentration, mediated through Ca2+ influx via NMDA receptors and voltage-gated Ca2+ channels (VGCCs) and through release from intracellular stores upon activation of metabotropic glutamate receptors (mGluRs), triggers a plethora of signalling steps. Three major, mutually interconnected signalling routes involve Ca2+/calmodulin-dependent protein kinases II (CaMKII), the protein kinase (PK) family of enzymes, and tyrosine kinase (TK) pathways. Signalling cascades can reach the nucleus to induce macromolecular synthesis, and they can control translational processes. Consequently, they can act on cytoskeletal and adhesion molecules to re-organize and stabilize synaptic structures, or regulate AMPA receptor trafficking to the synapse. At intermediate steps, protein kinase signals converge on the mitogen-activated protein kinase (MAPK) signal transduction pathways, including the extracellular regulated kinases (ERK). RAS, RAF, and MEK kinases transduce intra- and extracellular signals, mediated for instance through tyrosin receptor kinases (Trk), to the MAPK/ERK pathway. Scaffolding proteins dictate specificity of activation as well as entry in the nucleus. MAPKs translocated into the nucleus phosphorylate transcription factors, such as cAMP response element binding protein (CREB). Actin rearrangement is under the control of RhoGTPases, whose activation from a GDP- to a GTP-bound form is controlled via Ca2+ or kinase pathways, including tyrosine kinases (TK) and SRC kinases. RhoGTPases control activity of Rho-associated kinases (ROCK), a key molecule for regulation of the cytosekeleton.
